Dexamethasone 21-valerate
KEGG drug D07800
Also called: Voalla (TN); Zalucs (TN)

Properties
* Formula: C27H37FO6
* Exact mass: 476.2574
* Mol weight: 476.58

Efficacy
* Anti-inflammatory, Glucocorticoid receptor agonist

Targets
* NR3C1 (GR)

Pathways of the targets
* Neuroactive ligand-receptor interaction (hsa04080)

Metabolism
* Enzyme: CYP3A4

Interactions
* CYP induction: CYP3A4

Class
* Anti-inflammatory
* DG01955  Corticosteroid
* DG02068  Glucocorticoid
* Metabolizing enzyme substrate
* DG01633  CYP3A/CYP3A4 substrate
* DG02913  CYP3A4 substrate
* Metabolizing enzyme inducer
* DG02853  CYP3A/CYP3A4 inducer
* DG01635  CYP3A4 inducer

Classification
* Anatomical Therapeutic Chemical (ATC) classification > A ALIMENTARY TRACT AND METABOLISM > A01 STOMATOLOGICAL PREPARATIONS > A01A STOMATOLOGICAL PREPARATIONS > A01AC Corticosteroids for local oral treatment > A01AC02 Dexamethasone
* Anatomical Therapeutic Chemical (ATC) classification > C CARDIOVASCULAR SYSTEM > C05 VASOPROTECTIVES > C05A AGENTS FOR TREATMENT OF HEMORRHOIDS AND ANAL FISSURES FOR TOPICAL USE > C05AA Corticosteroids > C05AA09 Dexamethasone
* Anatomical Therapeutic Chemical (ATC) classification > D DERMATOLOGICALS > D07 CORTICOSTEROIDS, DERMATOLOGICAL PREPARATIONS > D07A CORTICOSTEROIDS, PLAIN > D07AB Corticosteroids, moderately potent (group II) > D07AB19 Dexamethasone
* Anatomical Therapeutic Chemical (ATC) classification > D DERMATOLOGICALS > D07 CORTICOSTEROIDS, DERMATOLOGICAL PREPARATIONS > D07X CORTICOSTEROIDS, OTHER COMBINATIONS > D07XB Corticosteroids, moderately potent, other combinations > D07XB05 Dexamethasone
* Anatomical Therapeutic Chemical (ATC) classification > D DERMATOLOGICALS > D10 ANTI-ACNE PREPARATIONS > D10A ANTI-ACNE PREPARATIONS FOR TOPICAL USE > D10AA Corticosteroids, combinations for treatment of acne > D10AA03 Dexamethasone
* Anatomical Therapeutic Chemical (ATC) classification > H SYSTEMIC HORMONAL PREPARATIONS, EXCL. SEX HORMONES AND INSULINS > H02 CORTICOSTEROIDS FOR SYSTEMIC USE > H02A CORTICOSTEROIDS FOR SYSTEMIC USE, PLAIN > H02AB Glucocorticoids > H02AB02 Dexamethasone
* Anatomical Therapeutic Chemical (ATC) classification > R RESPIRATORY SYSTEM > R01 NASAL PREPARATIONS > R01A DECONGESTANTS AND OTHER NASAL PREPARATIONS FOR TOPICAL USE > R01AD Corticosteroids > R01AD03 Dexamethasone
* Anatomical Therapeutic Chemical (ATC) classification > S SENSORY ORGANS > S01 OPHTHALMOLOGICALS > S01B ANTIINFLAMMATORY AGENTS > S01BA Corticosteroids, plain > S01BA01 Dexamethasone
* Anatomical Therapeutic Chemical (ATC) classification > S SENSORY ORGANS > S01 OPHTHALMOLOGICALS > S01C ANTIINFLAMMATORY AGENTS AND ANTIINFECTIVES IN COMBINATION > S01CB Corticosteroids/antiinfectives/mydriatics in combination > S01CB01 Dexamethasone
* Anatomical Therapeutic Chemical (ATC) classification > S SENSORY ORGANS > S02 OTOLOGICALS > S02B CORTICOSTEROIDS > S02BA Corticosteroids > S02BA06 Dexamethasone
* Anatomical Therapeutic Chemical (ATC) classification > S SENSORY ORGANS > S03 OPHTHALMOLOGICAL AND OTOLOGICAL PREPARATIONS > S03B CORTICOSTEROIDS > S03BA Corticosteroids > S03BA01 Dexamethasone
* Drug groups > Anti-inflammatory > DG01955  Corticosteroid > DG02068  Glucocorticoid > DG00011  Dexamethasone
* Drug groups > Metabolizing enzyme substrate > DG01633  CYP3A/CYP3A4 substrate > DG02913  CYP3A4 substrate > DG00011  Dexamethasone
* Drug groups > Metabolizing enzyme inducer > DG02853  CYP3A/CYP3A4 inducer > DG01635  CYP3A4 inducer > DG00011  Dexamethasone
* Target-based classification of drugs > Nuclear receptors > Estrogen like receptors > 3-Ketosteroid receptor > NR3C1 (GR)
* Drug metabolizing enzymes and transporters [br08309.html] > Drug metabolizing enzymes

Comment
* ATC code: A01AC02 C05AA09 D07AB19 D07XB05 D10AA03 H02AB02 R01AD03 S01BA01 S01CB01 S02BA06 S03BA01
* Chemical structure group: DG00011
* Product (DG00011): D00292<JP/US> D00975<JP/US> D01510<JP> D01615<JP> D01632<JP> D01948<JP> D07073<JP>

Cross-references
* CAS: 2600-31-9
* PubChem: 96024497
* LigandBox: D07800
* J-GLOBAL: J192.109F
